Gene Expression Analysis of Peripheral Blood Cells Reveals Toll-Like Receptor Pathway Deregulation in Colorectal Cancer
Gene Expression Analysis of Peripheral Blood Cells Reveals Toll-Like Receptor Pathway Deregulation in Colorectal Cancer. Ye Xu, et al. PLoS One. 2013;8(5):e62870. PMC3641099, F1

The pathway illustration was generated and linked with available experimental data in the MetaCore™ suite. Twelve genes (TLR1, TLR2, TLR4, TLR6, TLR8, MYD88, MD-2, Beclin 1, TAB2, TAK1, IRAKM and IkB) that up-regulated in the CRC patients are linked to Toll-Like Receptor signaling pathways and can be visualized on the map as thermometer-like figures. Up-ward thermometers have a red color and indicate up-regulated levels of gene expression in the CRC patients.

Candidate Homo sapiens genes, from OCR of the figure and alias matching: CPD, TOLLIP, MAPK11
